Organism: Homo sapiens
Source: CORUM
Cell line: HEK293T cells
Purification: coimmunoprecipitation; western blot; flag tag
Reference: PMID 10737771

Subunits (2):
- MEF2A (myocyte enhancer factor 2A): Myocyte-specific enhancer factor 2A
- HDAC5 (histone deacetylase 5): Histone deacetylase 5

Complex: HDAC5-MEF2A complex
MEF2 transcription factors control muscle-specific and growth factor-inducible genes. Hypertrophic growth of cardiomyocytes in response to phenylephrine and serum is accompanied by activation of MEF2 through a posttranslational mechanism mediated by calcium, calmodulin-dependent protein kinase (CaMK), and mitogen-activated protein kinase (MAPK) signaling. CaMK stimulates MEF2 activity by dissociating class II histone deacetylases (HDACs) from the DNA-binding domain. MEF2 interacts with histone deacetylases (HDACs) 4 and 5, resulting in repression of the transcriptional activity of MEF2 (PMID: 10737771).
Functions: histone deacetylase activity; transcription factor binding; histone deacetylase binding
Disease: The HDAC-MEF-2 axis has been implicated in various cancers. Increased expression of class IIa HDACs has been correlated with suppression of MEF-2 transcriptional activity and poor prognosis of estrogen receptor-positive (ER+) breast tumors as well as increased proliferation of mammary epithelial cells (PMID: 10737771).
Drugs: The HDAC inhibitors and FDA approved anticancer drugs Vorinostat and Romidepsin are used for cutaneous T-cell lymphomas, Belinostat for relapsed or refractory peripheral T-cell lymphoma, and Panobinostat for multiple myeloma. Belinostat is a pan-HDAC inhibitor and was found to induce apoptosis by TGF-beta signaling-dependent down-regulation of survivin. Panobinostat is a hydroxamic acid derivative and also a pan-HDAC inhibitor. Romidepsin, a depsipeptide, is a selective inhibitor of class I HDACs, specifically HDAC1 and 2 (PMID: 31105874).
